Regulon: PckR regulon
Species: Agrobacterium tumefaciens str. C58 (Cereon)
Database: RegPrecise 3
Biological process: Central carbohydrate metabolism
Regulator family: LacI
Regulator locus tag: Atu4505
Regulog: PckR - Rhizobiales
Regulator type: Transcription factor
Regulation mode: repressor
Size: 25 genes in 11 operons
Method: comparative genomics reconstruction; positions are relative to the first gene's start codon

Regulated operons:
- COG5480-pykA. Site: CAATATAATCGATTAAACTC at -23 (score 4.8). Genes: COG5480 (Atu3761): Predicted integral membrane protein; pykA (Atu3762): Pyruvate kinase (EC 2.7.1.40).
- COG3931-COG3492. Site: GAGTTTAATCGATTATATTG at -135 (score 4.8). Genes: COG3931 (Atu3760): Predicted N-formylglutamate amidohydrolase; COG3492 (Atu3759): hypothetical protein.
- eda. Site: GATTTCAATCGTTTCAATCG at -36 (score 5). Genes: eda (Atu4494): 2-dehydro-3-deoxyphosphogluconate aldolase (EC 4.1.2.14) / 4-Hydroxy-2-oxoglutarate aldolase (EC 4.1.3.16).
- pckR-Atu4506-hpr. Site: TGTTTAAATTGTTTAATTGC at -69 (score 4.1). Genes: pckR (Atu4505): Transcriptional regulator of phosphoenolpyruvate carboxykinase, LacI family; Atu4506: hypothetical protein; hpr (Atu4507): Glyoxylate reductase (EC 1.1.1.79) / Hydroxypyruvate reductase (EC 1.1.1.81).
- sdhC-sdhD-sdhA-sdhB. Site: TGAACCAATCGATTAAATTC at -163 (score 4.8). Genes: sdhC (Atu2645): Succinate dehydrogenase cytochrome b-556 subunit; sdhD (Atu2644): Succinate dehydrogenase hydrophobic membrane anchor protein; sdhA (Atu2643): Succinate dehydrogenase flavoprotein subunit (EC 1.3.99.1); sdhB (Atu2642): Succinate dehydrogenase iron-sulfur protein (EC 1.3.99.1).
- mgsA-glk. Site: GCTTCAAATCGATTTAATTC at -40 (score 5.3). Genes: mgsA (Atu0185): Methylglyoxal synthase (EC 4.2.3.3); glk (Atu0184): Glucokinase (EC 2.7.1.2).
- mdh-sucC-sucD-sucA-sucB. Site: TGATCTAAACGATTGAAAAT at -136 (score 5.1). Genes: mdh (Atu2639): Malate dehydrogenase (EC 1.1.1.37); sucC (Atu2638): Succinyl-CoA ligase [ADP-forming] beta chain (EC 6.2.1.5); sucD (Atu2637): Succinyl-CoA ligase [ADP-forming] alpha chain (EC 6.2.1.5); sucA (Atu2636): 2-oxoglutarate dehydrogenase E1 component (EC 1.2.4.2); sucB (Atu2635): Dihydrolipoamide succinyltransferase component (E2) of 2-oxoglutarate dehydrogenase complex (EC 2.3.1.61).
- zwf-pgl-edd. Site: TTTTTAAATCGATTAGATTA at -56 (score 5.5). Genes: zwf (Atu0600): Glucose-6-phosphate 1-dehydrogenase (EC 1.1.1.49); pgl (Atu0599): 6-phosphogluconolactonase (EC 3.1.1.31), eukaryotic type; edd (Atu0598): Phosphogluconate dehydratase (EC 4.2.1.12).
- fba. Sites: AGTTTCAAACGATTGAAATC at -109 (score 5.4); CATTTCAATCGTTTCAATGA at -90 (score 5). Genes: fba (Atu3740): Fructose-bisphosphate aldolase class I (EC 4.1.2.13).
- pckA. Sites: GTCTTCAACCGATTTAAAAA at -157 (score 5.1); CTTTTAAATCGATTAATATA at -127 (score 5.4). Genes: pckA (Atu0035): Phosphoenolpyruvate carboxykinase (EC 4.1.1.49).
- scrK. Site: CGTCTAAATCGATTTAAGTT at -51 (score 5.2). Genes: scrK (Atu0401): Fructokinase (EC 2.7.1.4).
